GHSR1a-HTR2C complex
Homo sapiens, CORUM

Co-expression of the unedited 5-HT2C-INI receptor, but not the partially edited 5-HT2C-VSV isoform, in cells stably expressing the GHS-R1a receptor attenuated GHS-R1a-mediated intracellular calcium influx following ghrelin and MK0677 treatment. GHSR1a (Q92847-1) is a splice variant of GHSR.

Synonyms: GHSR1a-Serotonin 2c receptor complex
Functions: G protein-coupled receptor signaling pathway; serotonin receptor signaling pathway; calcium-mediated signaling; energy homeostasis
Cell line: HEK293A cells
Purification: fluorescence microscopy; imaging technique
Reference: PMID 23161547

Subunits (2):
- GHSR (growth hormone secretagogue receptor): Growth hormone secretagogue receptor type 1
- HTR2C (5-hydroxytryptamine receptor 2C): 5-hydroxytryptamine receptor 2C
